Category: AB hydrolase superfamily, AB hydrolase 2
Organism: Homo sapiens
Source: UniProt family, family

Members (3):
1. LYPLA1, LYPLA2, LYPLAL1